Curated chemical-gene interactions, Comparative Toxicogenomics Database
Organism: Rattus norvegicus

The compound results in increased activity of protein:
- Plcb1 (PMID 15998294)

Interactions in context:
- [the compound co-treated with Guanosine 5'-O-(3-Thiotriphosphate)] results in increased activity of PLCB1 protein (PMID 15998294)
- Caffeine inhibits the reaction [[the compound co-treated with Guanosine 5'-O-(3-Thiotriphosphate)] results in increased activity of PLCB1 protein] (PMID 15998294)
- Caffeine inhibits the reaction [the compound results in increased activity of PLCB1 protein] (PMID 15998294)
- Theophylline inhibits the reaction [[the compound co-treated with Guanosine 5'-O-(3-Thiotriphosphate)] results in increased activity of PLCB1 protein] (PMID 15998294)
- Theophylline inhibits the reaction [the compound results in increased activity of PLCB1 protein] (PMID 15998294)

Compound: 3,4-dihydroxyphenylglycol (MeSH C010117)
